Organism: Escherichia coli K-12 MG1655
Source: RegulonDB 14.5
Location: 366428-368420, reverse strand
Promoter sequences: the transcription start is the capital letter

Genes in order:
1. mhpR (b0346): DNA-binding transcriptional activator MhpR
2. lacI (b0345): DNA-binding transcriptional repressor LacI

Transcription units:
- mhpR, lacI, from promoter mhpRp2 (sigma70), start -108 from mhpR, sequence aaaatgtcgttgcgcgcacagtacagcgcaacttattttgttaaaaacatgtaaatgattTtttattgtgcgctcagtata. Weak evidence.
- mhpR, lacI, from promoter mhpRp1 (sigma70), start -116 from mhpR, sequence actcggacaaaatgtcgttgcgcgcacagtacagcgcaacttattttgttaaaaacatgtAaatgattttttattgtgcgc; activated by CRP-cyclic-AMP. Unrated evidence.
- lacI, from promoter lacIp, start -28 from lacI, sequence catttacgttgacaccatcgaatggcgcaaaacctttcgcggtatggcatgatagcgcccGgaagagagtcaattcagggt. Unrated evidence, PMID 22253602.

Operon: mhpR-lacI
